DAGLB (Homo sapiens): relations recorded in Comparative Toxicogenomics Database
Gene-to-gene relations here were derived automatically, often by joining two papers through a shared chemical. They need not mean that one gene acts on the other.

DAGLB controls consumption of 1-stearoyl-2-arachidonoyl-sn-glycerol [PMID 18657971].
DAGLB has its expression controlled by ESRRG [PMID 31912162]; INS [PMID 28628672].
DAGLB is affected by 2,3,7,8-tetrachlorodibenzodioxine [PMID 20702594, 22574217]; 2-methylcholine [PMID 21179406]; 3-isobutyl-1-methyl-7H-xanthine [PMID 28628672]; FR900359 [PMID 37730182]; Lactic Acid [PMID 30851411]; N(alpha)-methyl-L-tryptophan [PMID 31054353]; Zinc deficiency [PMID 18593933]; aflatoxin B1 [PMID 30157460]; arachidonyl-2'-chloroethylamide [PMID 31912162]; aristolochic acid A [PMID 33212167]; benzo[a]pyrene [PMID 27901495]; bis(2-ethylhexyl) phthalate [PMID 31163220]; bisphenol A [PMID 31601247]; bisphenol F [PMID 28628672]; caffeine [PMID 35688186]; cannabidiol [PMID 27918106]; carbamazepine [PMID 25979313]; cisplatin [PMID 27392435]; clozapine [PMID 36482696]; copper(II) sulfate [PMID 19549813]; cyclosporin A [PMID 20106945]; dexamethasone [PMID 28628672]; disodium selenite [PMID 18175754]; doxorubicin [PMID 29803840]; fulvestrant [PMID 31601247].
DAGLB is affected by indometacin [PMID 28628672]; irinotecan [PMID 18927307]; ivermectin [PMID 32959892]; paracetamol [PMID 29067470, 33387578]; sunitinib [PMID 31533062]; temozolomide [PMID 31758290]; urethane [PMID 28818685].